Pathway: biotin biosynthesis
Organism: Methylorubrum populi (strain ATCC BAA-705 / NCIMB 13946 / BJ001) (Methylobacterium populi)

Class: Cofactor biosynthesis

Member: 8-amino-7-oxononanoate synthase, gene Mpop_0781, UniProt B1Z7Y8, EC 2.3.1.47
  6-carboxyhexanoyl-[ACP] + L-alanine + H(+) = (8S)-8-amino-7-oxononanoate + holo-[ACP] + CO2 [RHEA:42288]
  Cofactors: pyridoxal 5'-phosphate

Sub-pathway: biotin from 7,8-diaminononanoate
Step 2 of 2: Biotin synthase, gene bioB (Mpop_4487), UniProt B1ZFX7, EC 2.8.1.6
  (4R,5S)-dethiobiotin + (sulfur carrier)-SH + 2 reduced [2Fe-2S]-[ferredoxin] + 2 S-adenosyl-L-methionine = (sulfur carrier)-H + biotin + 2 5'-deoxyadenosine + 2 L-methionine + 2 oxidized [2Fe-2S]-[ferredoxin] [RHEA:22060]
  Cofactors: [4Fe-4S] cluster, [2Fe-2S] cluster
  Function: Catalyzes the conversion of dethiobiotin (DTB) to biotin by the insertion of a sulfur atom into dethiobiotin via a radical-based mechanism.
  Evidence for the pathway: by sequence model
